Pathway figure: Network analysis of the host factors found to be associated with the extremities of the murine norovirus genome
Paper: Identification of RNA-Protein Interaction Networks Involved in the Norovirus Life Cycle. Surender Vashist, et al. J Virol. 2012 Nov;86(22):11977-11990. PMC3486512, F3
Automatic matches of the figure's words to Homo sapiens gene names (unchecked): DDX3X, RPL23A, DHX9, EIF2AK2, HDLBP, RPL26, PURB, TLN1, FUS, SYNCRIP, HNRNPR, YBX1, HNRNPK, HNRNPF, HNRNPUL2, DDX5, HNRNPA2B1, PCBP2, PTBP1, PTPN6, TFG, HNRNPU, PDIA6, GNAI2, FARSA, PCBP1, PABPC4, RAC2, EEF2, KHSRP, ANXA1, HNRNPA1, HNRNPM, HNRNPAB, NCF1, PABPC1, FASN, P4HB, HSP90AA1, HNRNPD, RSL1D1, RTN4, KPNA3, EEF1G, EEF1A1, HSP90AB1, PDCD6, GNL3, KPNB1, CSDE1, DDX39B, HSPA8, PDCD6IP, CCT2, CCT6A
Automatic matches of the figure's words to Mus musculus gene names (unchecked): Ddx3x, Rpl23a, Dhx9, Eif2ak2, Hdlbp, Rpl26, Purb, Tln1, Fus, Syncrip, Hnrnpr, Ybx1, Hnrnpk, Hnrnpf, Hnrnpul2, Ddx5, Hnrnpa2b1, Pcbp2, Ptbp1, Ptpn6, Tfg, Hnrnpu, Pdia6, Gnai2, Farsa, Pcbp1, Pabpc4, Rac2, Eef2, Khsrp, Anxa1, Hnrnpa1, Hnrnpm, Hnrnpab, Ncf1, Pabpc1, nd, Fasn, P4hb, Hsp90aa1, Hnrnpd, Rsl1d1, Rtn4, Kpna3, Eef1g, Eef1a1, Hsp90ab1, Pdcd6, Gnl3, Kpnb1, Csde1, Ddx39b, Hspa8, Pdcd6ip, Cct2, Cct6a

Caption: Network analysis of the host factors found to be associated with the extremities of the murine norovirus genome. The interaction network shows the proteins identified as being associated with the MNV genome by riboproteomics, as described in the text. The proteins shown were identified with a probability greater than 90% and with at least 2 unique peptides showing at least a 90% peptide identification probability. To simplify these interdependencies, host factors that interacted with themselves only or did not interact with other factors in the network are not shown. Proteins shaded in orange were identified using only the the 5′ extremity of MNV genomic RNA and those shaded in blue were identified using the 3′ extremity, while proteins shaded in gray were identified using both RNA targets. Proteins in brackets represent those further characterized during this study. Note that the network was generated using the data presented in and as well as additional experimental data sets. Proteins not identified in the data set illustrated in and and are highlighted with an asterisk. The interaction network was generated using the Ingenuity Pathway Analysis program (Ingenuity Systems). Full lines represent direct interactions, while dashed lines indicate indirect interactions. An arrow pointing from one protein to another indicates that the first protein acts on or activates the second protein (at which the arrow is pointing).
